KIF4A (Homo sapiens): relations recorded in Comparative Toxicogenomics Database
Pathway Commons computed the links between genes from records about chemicals. Many just mean that two genes share a chemical or a treatment in the cited papers.

KIF4A has its expression controlled by INS [PMID 28628672]; PPARA [PMID 19710929].
KIF4A has its state changed by AQP7 [PMID 11972053, 32406909]; AQP9 [PMID 11972053, 19341753, 32406909]; AS3MT [PMID 28537708, 32406909]; CTSL [PMID 23968587, 32406909]; GSTO1 [PMID 16930657, 32406909]; OGA; PNP [PMID 12928150, 19248796, 32406909]; SLCO1B1 [PMID 16479312, 32406909].
KIF4A is affected by (-)-epigallocatechin 3-gallate [PMID 22079256]; 17beta-estradiol [PMID 16474171, 25210133]; 2,2',4,4'-Tetrabromodiphenyl ether [PMID 31173147]; 2-palmitoylglycerol [PMID 37199045]; 3-isobutyl-1-methyl-7H-xanthine [PMID 28628672]; Arsenic [PMID 25304211]; CGP 52608 [PMID 28238834]; Copper [PMID 20971185]; Dasatinib [PMID 20579391]; N-Nitrosopyrrolidine [PMID 32234424]; N-methyl-4-phenylpyridinium [PMID 24810058]; S-(1,2-dichlorovinyl)-L-cysteine [PMID 35811015]; acrylamide [PMID 32763439]; aflatoxin B1 [PMID 20106945]; all-trans-retinoic acid [PMID 33167477]; arsenite(3-) [PMID 32406909]; benzo[a]pyrene [PMID 20064835, 27901495, 30157460]; benzo[e]pyrene [PMID 30157460]; bis(2-chloroethyl) sulfide [PMID 25102026]; bisphenol A [PMID 16474171, 25181051, 28628672, 29275510, 31601247, 32145629]; cadmium atom [PMID 21120746, 24376830]; caffeine [PMID 35688186]; calcitriol [PMID 21592394]; cisplatin [PMID 21858171]; cobalt dichloride [PMID 19320972, 19376846].
KIF4A is affected by copper(II) sulfate [PMID 19549813]; coumarin [PMID 35688186]; cyclosporin A [PMID 20106945, 21632981, 25562108]; dexamethasone [PMID 28628672]; diallyl trisulfide [PMID 34995734]; disodium selenite [PMID 18175754]; doxorubicin [PMID 30031762]; enzyme inhibitor [PMID 23301498]; folic acid [PMID 24657277]; fulvestrant [PMID 31601247]; genistein [PMID 16474171]; indometacin [PMID 28628672]; isoflavones [PMID 17374662]; ivermectin [PMID 32959892]; lipopolysaccharide [PMID 35811015]; lucanthone [PMID 21148553]; methapyrilene [PMID 30157460]; methotrexate [PMID 24657277]; methylparaben [PMID 31745603]; palbociclib [PMID 22869556]; paracetamol [PMID 22230336, 29067470, 33387578]; pirinixic acid [PMID 19710929]; piroxicam [PMID 21858171]; polychlorobiphenyl [PMID 16474171]; potassium chromate [PMID 22079256].
KIF4A is affected by progesterone [PMID 18070364, 21795739]; propanal [PMID 26079696]; quercetin [PMID 21632981]; sodium arsenite [PMID 29301061]; sunitinib [PMID 31533062]; testosterone [PMID 21592394]; thapsigargin [PMID 22378314]; triclosan [PMID 30510588]; troglitazone [PMID 19140230]; tunicamycin [PMID 22378314]; urethane [PMID 28818685]; valproic acid [PMID 28001369, 29154799]; zoledronic acid [PMID 24714768].
KIF4A is in a complex with G3BP1; RORA.